Kinetic measurements of one enzymatic reaction
Homo sapiens: glycine hydroxymethyltransferase (EC 2.1.2.1), SHMT2 (P34897). Source: How pyridoxal 5'-phosphate differentially regulates human cytosolic and mitochondrial serine hydroxymethyltransferase oligomeric state (PMID 25619277).
  forward direction; concentration(PLP) 1e-07 to 3e-06 M, Kd(PLP) 4.4e-07 ± 1.3e-07 M, concentration(apo-SHMT2) 2e-07 M

Reaction: Pyridoxal phosphate + apo-SHMT2 <-> holo-SHMT2 (SABIO-RK)